MNXR120031: matairesinol 4'-methyltransferase

Reaction: S-adenosyl-L-homocysteine + H(+) + (-)-Arctigenin = S-adenosyl-L-methionine + (-)-matairesinol
Mass and charge balanced.
EC numbers: 2.1.1

The same reaction in each source database:
- MetaCyc RXN-16364 (matairesinol 4'-methyltransferase): S-adenosyl-L-methionine + (-)-matairesinol => arctigenin + S-adenosyl-L-homocysteine + H+
- ModelSEED rxn44005 (matairesinol 4'-methyltransferase): S-Adenosyl-L-methionine + Matairesinol = S-Adenosyl-homocysteine + H+ + (-)-Arctigenin
